Lipoprotein biosynthesis (diacylglyceryl transfer) in Pseudomonas syringae pv. tomato (strain ATCC BAA-871 / DC3000)

Class: Protein modification

Member: Phosphatidylglycerol--prolipoprotein diacylglyceryl transferase, gene lgt (PSPTO_5283), UniProt Q87UL3, EC 2.5.1.145
  L-cysteinyl-[prolipoprotein] + a 1,2-diacyl-sn-glycero-3-phospho-(1'-sn-glycerol) = an S-1,2-diacyl-sn-glyceryl-L-cysteinyl-[prolipoprotein] + sn-glycerol 1-phosphate + H(+) [RHEA:56712]
  Location: Cell inner membrane; Multi-pass membrane protein
  Evidence for the pathway: by sequence model
